MNXR151897: (R)-2-haloacid halidohydrolase

Reaction: an (R)-2-haloacid + H2O = HX + (S)-2-Hydroxyacid
Not balanced or not checked.
Compounds:
- an (R)-2-haloacid (MNXM5914; chebi:137406), C2HO2*2, charge -1, SMILES [*]C([*])C(=O)[O-]
- H2O (WATER; mnx:WATER), H2O, charge 0, SMILES [H]O[H]
- HX (MNXM727921; seedM:cpd11844)
- (S)-2-Hydroxyacid (MNXM732791; seedM:cpd12147), C2H2O3*, charge -1, SMILES [*][C@H](O)C(=O)[O-]

The same reaction in each source database:
- ModelSEED rxn14116 ((R)-2-haloacid halidohydrolase): H2O + (R)-2-Haloacid = HX + (S)-2-Hydroxyacid
